F13A1: innate immunity interactions
Curated in InnateDB. Organism: Homo sapiens.

- IL7R interacts with F13A1 (physical association). anti bait coimmunoprecipitation, CD4-positive helper T cell, PMID 20167604